GRIN2A (Homo sapiens): relations recorded in Comparative Toxicogenomics Database
This database curates links between chemicals and genes. Its gene-to-gene pairs are inferred by rule, often only because both genes are linked to the same chemical, so the cited papers may not show a direct effect.

GRIN2A has its expression controlled by BDNF [PMID 33713149]; GDNF [PMID 33713149]; NOG [PMID 27188386]; TGFB3 [PMID 33713149]; TP53 [PMID 19946333].
GRIN2A is affected by (+)-catechin [PMID 24763279]; 2-palmitoylglycerol [PMID 37199045]; 3',5'-cyclic AMP [PMID 33713149]; Aflatoxin B2 alpha [PMID 30157460]; Delta(9)-tetrahydrocannabinol [PMID 19912468, 26044905, 29022873, 29230395, 29481316]; FR900359 [PMID 37730182]; L-ascorbic acid [PMID 33713149]; N(alpha)-methyl-L-tryptophan [PMID 31054353]; Nor-9-carboxy-delta9-THC [PMID 30521419]; Silver [PMID 26551752, 27593553]; aflatoxin B1 [PMID 28458013]; benzo[a]pyrene [PMID 27901495]; benzo[e]pyrene [PMID 30157460]; bis(2-ethylhexyl) phthalate [PMID 28871463, 31163220]; bisphenol A [PMID 30816183, 31601247, 31715268, 32156529, 32528016, 32629208]; cypermethrin [PMID 28975519, 36063984]; dizocilpine maleate [PMID 19224577]; dorsomorphin [PMID 27188386]; doxorubicin [PMID 29803840]; entinostat [PMID 26272509, 27188386]; ethyl methanesulfonate [PMID 23649840]; ethylparaben [PMID 37690743]; excitatory amino acid agonist [PMID 28987794]; fulvestrant [PMID 31601247]; hydrogen peroxide [PMID 21179406].
GRIN2A is affected by leflunomide [PMID 28988120]; mercury dibromide [PMID 26272509, 27188386]; methapyrilene [PMID 30157460]; methotrexate [PMID 24449571]; methyl methanesulfonate [PMID 23649840]; nickel atom [PMID 24768652, 25583101]; p-chloromercuribenzoic acid [PMID 26272509, 27188386]; panobinostat [PMID 27188386]; pesticide [PMID 28396702]; phenylmercury acetate [PMID 26272509, 27188386]; sodium arsenite [PMID 28589171]; thalidomide [PMID 32756504]; trichostatin A [PMID 24935251]; urethane [PMID 11812690]; valproic acid [PMID 23179753, 24935251, 25979313, 27188386, 28001369, 29427782 and 1 more].
GRIN2A is in a complex with GRIN1 [PMID 14681455, 18184566, 19793963, 22246434, 24386575, 25556790 and 1 more].